EC 1.2.1.88, L-glutamate gamma-semialdehyde dehydrogenase (SABIO-RK enzyme)
Other names: Delta1-pyrroline-5-carboxylate dehydrogenase; 1-pyrroline dehydrogenase; pyrroline-5-carboxylate dehydrogenase; pyrroline-5-carboxylic acid dehydrogenase; L-pyrroline-5-carboxylate-NAD+ oxidoreductase; 1-pyrroline-5-carboxylate:NAD+ oxidoreductase; Delta1-pyrroline-5-carboxylic acid dehydrogenase; L-glutamate gamma-semialdehyde:NAD+ oxidoreductase
Class: Oxidoreductases > Acting on the aldehyde or oxo group of donors > With NAD(+) or NADP(+) as acceptor

Reactions measured:
- H2O + NADP+ + Acetaldehyde <-> H+ + NADPH + Acetate
- NAD+ + H2O + L-Glutamate 5-semialdehyde <-> NADH + H+ + L-Glutamate
- NAD+ + 2 H2O + (S)-1-Pyrroline-5-carboxylate <-> NADH + H+ + L-Glutamate
- NAD+ + 2 H2O + L-1-Pyrroline-3-hydroxy-5-carboxylate <-> NADH + H+ + L-erythro-4-Hydroxyglutamate
- NAD+ + H2O + Acetaldehyde <-> NADH + H+ + Acetate
- 2 H2O + NADP+ + (S)-1-Pyrroline-5-carboxylate <-> H+ + L-Glutamate + NADPH
- NAD+ + H2O + Succinate semialdehyde <-> NADH + H+ + Succinate
- NAD+ + H2O + 3-Oxopropanoate <-> NADH + H+ + Malonate
- NAD+ + H2O + 5-Oxopentanoate <-> NADH + H+ + Glutarate
- FAD + trans-4-Hydroxy-L-proline <-> FADH2 + L-1-Pyrroline-3-hydroxy-5-carboxylate
- 2 H2O + NADP+ + L-1-Pyrroline-3-hydroxy-5-carboxylate <-> H+ + NADPH + L-erythro-4-Hydroxyglutamate
- NAD+ + L-erythro-4-Hydroxyglutamate <-> NADH + H+ + H2O + L-4-Hydroxyglutamate semialdehyde
- NAD+ + H2O + p-Nitrobenzaldehyde <-> NADH + H+ + p-Nitrobenzoate
- H2O + p-Nitrophenyl acetate <-> Acetate + p-Nitrophenol
- NAD+ + H2O + Propanal <-> NADH + H+ + Propanoate
- NAD+ + H2O + 6-Oxohexanoate <-> NADH + H+ + Adipate
- NAD+ + H2O + m-Nitrobenzaldehyde <-> NADH + H+ + m-Nitrobenzoate
- NAD+ + H2O + Glutamate gamma-semialdehyde <-> NADH + H+ + Glutamate
- NAD+ + 2 H2O + 3,4-Dihydro-2H-Pyrrole-2-carboxylate <-> NADH + H+ + L-Glutamate
- NAD+ + Delta-1-pyrroline-5-carboxylate dehydrogenase <-> Enzyme-ligand complex